Pronephric glomerulus development enabled by nphp4 Drer
Organism: Danio rerio
Type: Gene Ontology causal activity model
Gene products: nphp4

Activities:
1. activity of nphp4 [PMID 35482924]
   is causally upstream of or within pronephric glomerulus development [PMID 35482924]